Nontargeted Metabolomics by High-Resolution Mass Spectrometry to Study the In Vitro Metabolism of a Dual Inverse Agonist of Estrogen-Related Receptors B and G, DN203368
Nontargeted Metabolomics by High-Resolution Mass Spectrometry to Study the In Vitro Metabolism of a Dual Inverse Agonist of Estrogen-Related Receptors β and γ, DN203368. Sin-Eun Kim, et al. Pharmaceutics. 2021 Jun;13(6):776. PMC8230175, F6

Proposed metabolic pathway of DN203368 in human liver microsomes (HLM) and rat liver microsomes (RLM).
